ARFIP2
Organism: Homo sapiens
Identifier: P53365
Protein name: Arfaptin-2

Regulation collected from pathway and interaction resources:
RAC1 (Ras-related C3 botulinum toxin substrate 1) activates ARFIP2 [ACSN, HINT, HPRD, IntAct, Lit-BM-17, SPIKE, Wang; PMID 11152757, 12480336, 16212495, 9312003, 11346801, 11478794, 29997244, 31467278, 8670882, 21988832, 16189514]
AKT1 (RAC-alpha serine/threonine-protein kinase) acts on ARFIP2 [PhosphoSite, SIGNOR, iPTMnet; PMID 15809304]
Signalling regulators without a cited paper, each activates ARFIP2: MTG1 [Cui2007, Wang]
hsa-miR-338 targets the mRNA of ARFIP2 [miRTarBase; PMID 33837886]
Phosphorylation at Ser260 by AKT1 [PhosphoSite, SIGNOR; PMID 15809304]
Binding partners, no direction known: AGTRAP [HuRI, IntAct; PMID 21516116, 25416956]; ARF1 [HINT, HPRD, IntAct, MPPI, SPIKE; PMID 10623590, 31467278, 35271311, 9038142, 16189514]; ARF3 [HINT, HPRD, Lit-BM-17, SPIKE; PMID 9038142, 9312003, 16713569]; ARF5 [HINT, HPRD, Lit-BM-17, SPIKE; PMID 11478794, 9038142, 16189514]; ARF6 [HINT, HPRD, Lit-BM-17, SPIKE; PMID 11478794, 9312003, 16189514]; ARFIP1 [HINT, HuRI, IntAct; PMID 33961781, 35271311, 32296183]; ARFIP2 [HINT, HPRD, HuRI, IntAct, Lit-BM-17; PMID 11346801, 22679020, 8670882, 25416956, 31515488, 32296183]; ARL1 [HINT, Lit-BM-17; PMID 11792819, 12972563, 22679020]; DTNBP1 [HPRD, SPIKE; PMID 16189514]; ITGB3BP [HPRD, IntAct, SPIKE; PMID 16189514, 25416956]; KRT15 [HuRI, IntAct; PMID 25416956, 32296183]; MAL2 [HuRI, IntAct; PMID 25416956, 32296183]; RAC2 [HINT, HPRD, HuRI, SPIKE; PMID 11346801, 16189514]; SH3GLB1 [HuRI, IntAct; PMID 32296183, 32814053]

Intercellular roles and location: intracellular